A KEGG ortholog group

Name of this ortholog: microRNA 372
KEGG ortholog K16999
Symbol: MIR372

## Genes in model organisms
  Homo sapiens (human): MIR372
